Category: MAB21 family
Organism: Homo sapiens
Source: HGNC, mainclass

Members (4):
MAB21L1, MAB21L2, MAB21L3, MAB21L4